MNXR152086: acetoin--ribose-5-phosphate transaldolase

Reaction: acetoin (MNXM1092472) + aldehydo-D-ribose 5-phosphate (MNXM1363911) = 1-deoxy-D-altro-heptulose 7-phosphate (MNXM4231) + acetaldehyde (MNXM75)
Mass and charge balanced.
Compounds:
- acetoin (MNXM1092472; chebi:15688), C4H8O2, charge 0, SMILES CC(=O)C(C)O
- aldehydo-D-ribose 5-phosphate (MNXM1363911; chebi:58273), C5H9O8P, charge -2, SMILES O=C[C@H](O)[C@H](O)[C@H](O)COP(=O)([O-])[O-]
- 1-deoxy-D-altro-heptulose 7-phosphate (MNXM4231; chebi:57764), C7H13O9P, charge -2, SMILES CC(=O)[C@@H](O)[C@H](O)[C@H](O)[C@H](O)COP(=O)([O-])[O-]
- acetaldehyde (MNXM75; chebi:15343), C2H4O, charge 0, SMILES CC=O
EC numbers: 2.2.1.4 (acetoin--ribose-5-phosphate transaldolase)

The same reaction in each source database:
- MetaCyc 2.2.1.4-RXN: D-ribose 5-phosphate + acetoin = 1-deoxy-D-altro-heptulose 7-phosphate + acetaldehyde
- Rhea 21504: aldehydo-D-ribose 5-phosphate + acetoin = 1-deoxy-D-altro-heptulose 7-phosphate + acetaldehyde
